Relations of Homo sapiens INMT in PathBank, through Pathway Commons
These relations were computed from reaction records, so a cited paper may support only one of the underlying steps.

INMT catalyses a step that follows the step catalysed by GAMT [PMID 2001229]; GNMT; HTR4; HTR6; HTR7; MAT2A [PMID 2897456, 3350800, 9175157, 10514445, 10552930, 10644686 and 1 more]; MAT2B [PMID 2897456, 3350800, 9175157, 10514445, 10552930, 10644686 and 1 more].
INMT catalyses a step that precedes the step catalysed by AHCY [PMID 2596825, 2897456, 3350800, 9586999, 10552930, 12590576 and 2 more]; GAMT [PMID 2001229]; GNMT.